Pathway figure: Metabolic pathway showing the log2 fold change of identified metabolites in leaves and roots of “TG” purslane
Paper: Morphophysiological and Comparative Metabolic Profiling of Purslane Genotypes (Portulaca oleracea L.) under Salt Stress. Shah Zaman, et al. Biomed Res Int. 2020;2020:4827045. PMC7321505, F5

Caption: Metabolic pathway showing the log2 fold change of identified metabolites in leaves and roots of “TG” purslane. Alphabet “L” represents significant differences of metabolites in leaves, and besides this, all others represent significant differences of metabolites in roots under 0, 100, and 200 mM of salt stress. Square boxes marked with stars represent statistical significance for comparison between species at a given NaCl treatment (P = 0.05).
